Text mining of the figure suggests these Homo sapiens genes: TGFB3, TGFB1, TGFB2, SMAD3, SMAD2, MMP12, SOX2, TBR1, MIR143, MIR200B, MIR145, TGIF1

Caption: a Scheme representing the different regenerative processes promoted by TGFβ/activin signaling. Left to right; (1) TGFβ3 downregulates fibronectin, collagen I and CTGF expression, generating a scarless phenotype (truncated black line). (2) In contrast, TGFβ1 and TGFβ2 promote expression of molecules that contribute to scar formation (black arrow). (3) The activation of TβRI/ALK5 results in the phosphorylation of Smad3 to induce aggrecan and α-sma expression (red arrows) and inhibit elastin synthesis and MMP 9 and MMP12 activity (truncated red line), resulting in closure of the mouse ear hole by regeneration. (4) During the regeneration of the zebrafish retina, MMP-2 and MMP-9 promote the formation of active TGFβ1, which is induced through Smad3, expression of regeneration-associated genes (greenish-blue arrow) and repression of some miRNAs (truncated green–blue line) resulting in Müller glia reprogramming and MGPC proliferation. (5) During the regeneration of the zebrafish heart, TGFβ1, TGFβ2, TGFβ3, and activin A via activate Smad3 via ActRIIA to induce extracellular matrix synthesis and cardiomyocyte proliferation in the infarcted area (brown and green arrows). (6) Myostatin inhibit extracellular matrix synthesis and cardiomyocyte proliferation (truncated purple line) through ActRIIB and the activation of Smad2 (purple arrow). (7) During limb regeneration of axolotls, it has been hypothesized that TGFβ1 promotes proliferation and blastema formation via Smad2 (pink arrows). (8) Additionally, Smad2 mediates the activity of TGFβ3 and Activin A to contribute to gecko tail regeneration (dark blue arrow). (9) A sequential interaction among ERK/TGFβ-Smad2/ROS signals supports tail regeneration in Xenopus tadpoles where TGFβ2 and/or TGFβ5 could be involved (orange arrows). (10) Through ActRIB/ALK4, activin contributes to the outgrowth of zebrafish fin during regeneration (dark brown arrow). b Scheme representing different regenerative processes that are inhibited by TGFβ/activin signaling. Left to right: (1) In terms of planarian regeneration, follistatin blocks the anti-regenerative activity of activins that inhibit the proliferation of blastema neoblasts as well as expression of wound and respecification-related genes (black truncated lines). (2) Activin A and Activin B through ActRIIB and ActRIB as well as TGFβ1, TGFβ3 activate Smad3 to inhibit Müller glia proliferation (purple truncated line). This response is controlled by the co-repressors TGIF1 and six3b. (3) TGFβ1 through Smad3 induces fibrosis, resulting in inhibition of mouse ear regeneration during the re-differentiation stage (green arrows). (4) TGFβ1 blocks the proliferation of hepatocytes (red truncated line) via Smad2 and β2SP. Additionally, HMGB1 promotes the immune response, resulting in activation of the TGFβ pathway via Smad2 to induce fibrosis in the liver, disrupting hepatic regeneration (purple arrows). The corepressor SnoN modulates the fibrotic activity of TGFβ
Paper: The complexity of TGFβ/activin signaling in regeneration. René Fernando Abarca-Buis, et al. J Cell Commun Signal. 2021 Mar;15(1):7-23. PMC7905009, Fig. 3
Pathway figure: Scheme representing the different regenerative processes promoted by TGFB/activin signaling
